Candidate Homo sapiens genes, from OCR of the figure and alias matching: ATR, BRCA1, ATM, ITCH, WWOX, RNF20, SMURF2

Caption: WW domain protein roles in genomic stability. Upon DNA damage, ATR and ATM get activated. When activated, they can phosphorylate and activate the E3 ligase ITCH. Active ITCH can further ubiquitinate and activate WWOX leading to its translocation to the nucleus. In the nucleus, WWOX, in a positive feedback loop activates ATM and ATR and enhances DNA damage response and repair. Moreover, WWOX can interact with BRCA1 and enhance Non-homologous end joining over homologus recombination repair pathway. E3s also play roles in genomic stability too. SMURF2 increase genomic stability by inhibiting the activity of RNF20/hBre1A, the major ubH2B-specific E3 and by stabilizing topoisomerase IIa (Topo IIa). ITCH enhances genomic integrity by increasing the efficiency of DNA damage repair (DDR). Upon DNA damage ITCH is activated by ATM. Active ITCH can further ubiquitinate and activate WWOX leading to its translocation to the nucleus. In the nucleus, WWOX, in a positive feedback loop, activates ATM and ATR and enhances DNA damage response and repair.
Paper: WW-Domain Containing Protein Roles in Breast Tumorigenesis. Abrar Jamous, et al. Front Oncol. 2018;8:580. PMC6300493, F2
Pathway figure: WW domain protein roles in genomic stability
